Organism: Homo sapiens

Regulation collected from pathway and interaction resources:
1. hsa-miR-181c targets the mRNA of [this gene product] [miRTarBase; PMID 32891070]

Intercellular roles and location: intracellular, receptor

Target: TTBK1
Identifier: Q5TCY1
Protein name: Tau-tubulin kinase 1